XDH: pathway-derived functional interactions
Reactome functional interaction network. Organism: Homo sapiens.

XDH is functionally linked, without direction, to [same complex, shared input] BTN1A1.